Ortholog: clumping factor A
KEGG ortholog K14201
Symbol: clfA

[Pathways]
- Staphylococcus aureus infection (map05150)

[References]
- Hair PS et al. Staphylococcus aureus clumping factor A binds to complement regulator factor I and increases factor I cleavage of C3b. J Infect Dis 198:125-33 (2008) doi:10.1086/588825
- Higgins J et al. Clumping factor A of Staphylococcus aureus inhibits phagocytosis by human polymorphonuclear leucocytes. FEMS Microbiol Lett 258:290-6 (2006) doi:10.1111/j.1574-6968.2006.00229.x
- Hair PS et al. Clumping factor A interaction with complement factor I increases C3b cleavage on the bacterial surface of Staphylococcus aureus and decreases complement-mediated phagocytosis. Infect Immun 78:1717-27 (2010) doi:10.1128/IAI.01065-09
